MNXR94989: 4-(2-Aminoethyl)-1,2-benzenediol:oxygen oxidoreductase(deaminating)(flavin-containing)

Reaction: 3,4-dihydroxyphenylacetaldehyde + NH4(+) + H2O2 = dopamine + O2 + H2O
Mass and charge balanced.
Compounds:
- 3,4-dihydroxyphenylacetaldehyde (MNXM1401; chebi:27978), C8H8O3, charge 0, SMILES O=CCC1=CC=C(O)C(O)=C1
- NH4(+) (MNXM729302; chebi:28938), H4N, charge 1, SMILES [H][N+]([H])([H])[H]
- H2O2 (MNXM732620; chebi:16240), H2O2, charge 0, SMILES [H]OO[H]
- dopamine (MNXM205; chebi:59905), C8H12NO2, charge 1, SMILES [NH3+]CCC1=CC=C(O)C(O)=C1
- O2 (MNXM735438; chebi:15379), O2, charge 0, SMILES O=O
- H2O (WATER; mnx:WATER), H2O, charge 0, SMILES [H]O[H]
EC numbers: 1.4.3.-; 1.4.3.21 (primary-amine oxidase); 1.4.3.4 (monoamine oxidase); 1.4.3.6 (Transferred entry: 1.4.3.21 and 1.4.3.22); 1.4.9.2 (aralkylamine dehydrogenase (azurin)); 1.4.99.4 (Transferred entry: 1.4.9.2)

The same reaction in each source database:
- BiGG 42A12BOOX (4-(2-Aminoethyl)-1,2-benzenediol:oxygen oxidoreductase(deaminating)(flavin-containing)): Hydrogen peroxide + Ammonium + 3,4-Dihydroxyphenylacetaldehyde = H2O H2O + O2 O2 + Dopamine
- BiGG 42A12BOOXpp (4-(2-Aminoethyl)-1,2-benzenediol:oxygen oxidoreductase(deaminating)(flavin-containing)): 3,4-Dihydroxyphenylacetaldehyde + Hydrogen peroxide + Ammonium = Dopamine + H2O H2O + O2 O2
- KEGG R04300 (4-(2-aminoethyl)-1,2-benzenediol:oxygen oxidoreductase(deaminating)(flavin-containing)): Dopamine + H2O + Oxygen <=> 3,4-Dihydroxyphenylacetaldehyde + Ammonia + Hydrogen peroxide
- MetaCyc RXN6666-4: dopamine + H2O + dioxygen => 3,4-dihydroxyphenylacetaldehyde + ammonium + hydrogen peroxide
- Rhea 27946: dopamine + O2 + H2O = 3,4-dihydroxyphenylacetaldehyde + H2O2 + NH4(+)
- SABIO-RK 4000: H2O + O2 + Dopamine = NH3 + H2O2 + 3,4-Dihydroxyphenylacetaldehyde
- ModelSEED rxn02993 (4-(2-Aminoethyl)-1,2-benzenediol:oxygen oxidoreductase(deaminating)(flavin-containing); 4-(2-Aminoethyl)-1,2-benzenediol:oxygen; R04300; oxidoreductase(deaminating)(flavin-containing)): H2O + O2 + Dopamine = NH3 + H2O2 + Protocatechuatealdehyde
- ModelSEED rxn27000 (RXN6666-4.m; 4-(2-Aminoethyl)-1,2-benzenediol:oxygen; 4-(2-Aminoethyl)-1,2-benzenediol:oxygen oxidoreductase(deaminating)(flavin-containing); oxidoreductase(deaminating)(flavin-containing)): H2O + O2 + Dopamine = NH3 + H2O2 + Protocatechuatealdehyde
- ModelSEED rxn29954 (4-(2-Aminoethyl)-1,2-benzenediol:oxygen oxidoreductase(deaminating)(flavin-containing); 4-(2-Aminoethyl)-1,2-benzenediol:oxygen; 42A12BOOXpp; oxidoreductase(deaminating)(flavin-containing)): H2O + O2 + Dopamine = NH3 + H2O2 + Protocatechuatealdehyde
- VMH 42A12BOOX: Water + O2 + Dopamine => Hydrogen peroxide + Ammonium + 3,4-Dihydroxyphenylacetaldehyde
